Ortholog: formin 1
KEGG ortholog K10367
Symbol: FMN1

[Pathways]
Cadherin signaling (map04519)

[Functional classification]
KEGG Orthology (KO) > Brite Hierarchies > Protein families: signaling and cellular processes > Cytoskeleton proteins
Cytoskeleton proteins > Eukaryotic cytoskeleton proteins > Actin filaments / Microfilaments > Actin-binding proteins > Formins

[Genes in model organisms]
Homo sapiens (human): FMN1
Mus musculus (house mouse): Fmn1
Rattus norvegicus (rat): Fmn1
Danio rerio (zebrafish): 100148950, fmn1

[References]
Kobielak A et al. Mammalian formin-1 participates in adherens junctions and polymerization of linear actin cables. Nat Cell Biol 6:21-30 (2004) doi:10.1038/ncb1075
